MNXR160184: reaction in the MetaNetX namespace

Reaction: 3-oxo-palmitoyl-[acp] + NADPH = (3R)-3hydroxypalmitoyl-[acp] + NADP(+)
Not balanced or not checked.

The same reaction in each source database:
- BiGG OPALM1: Nicotinamide adenine dinucleotide phosphate + (3R)-3hydroxypalmitoyl-[acp] = H+ + Nicotinamide adenine dinucleotide phosphate - reduced + 3-oxo-palmitoyl-[acp]
